Organism: Homo sapiens

Regulation collected from pathway and interaction resources:
1. EIF6 (Eukaryotic translation initiation factor 6) activates [this gene product] [HINT, Wang; PMID 32669547, 36909531, 38383785]
2. MAP3K1 (Mitogen-activated protein kinase kinase kinase 1) acts on [this gene product] [PhosphoPoint, SPIKE; PMID 14743216, 17145710]
3. MAP3K14 (Mitogen-activated protein kinase kinase kinase 14) acts on [this gene product] [PhosphoPoint, SPIKE; PMID 14743216, 17145710]
4. Signalling regulators without a cited paper, each activates [this gene product]: EIF5B [Wang]
5. E2F4 (Transcription factor E2F4) regulates transcription of [this gene product] [HTRIdb; PMID 17531812]
6. Binding partners, no direction known: NAA38 [HPRD, SPIKE; PMID 15231747, 17145710]; NDRG1 [HPRD, SPIKE; PMID 17220478, 17145710]; RPL3 [HINT, Wang; PMID 23636399, 25901680, 25957688, 27665925, 29143818, 31080011, 31160784, 32268098, 32601485, 32669547, 32680882, 32687489, 33009412, 33479117, 35674491, 36259929, 36909531, 37020024, 37992713, 38227611, 38383785, 38383789]; RPS6 [HINT, Wang; PMID 23636399, 25901680, 25957688, 26155016, 27665925, 29143818, 31080011, 31160784, 32268098, 32680882, 32687489, 33009412, 36259929, 37020024, 37992713, 38227611]

Intercellular roles and location: ecm, intracellular

Target: RPL24
Identifier: P83731
Protein name: Large ribosomal subunit protein eL24